Organism: Burkholderia pseudomallei (strain 1106a)

Regulator: HTH-type transcriptional regulator BetI, gene betI (BURPS1106A_A1835), UniProt A3P6A9
  Function: Repressor involved in the biosynthesis of the osmoprotectant glycine betaine. It represses transcription of the choline transporter BetT and the genes of BetAB involved in the synthesis of glycine betaine (By similarity).

Sub-pathway: betaine from betaine aldehyde
Step 1 of 1: Betaine aldehyde dehydrogenase, gene betB (BURPS1106A_A1836), UniProt A3P6B0, EC 1.2.1.8
  betaine aldehyde + NAD(+) + H2O => glycine betaine + NADH + 2 H(+) [RHEA:15305]
  Cofactors: K(+)
  Evidence for the pathway: by sequence model

Pathway: betaine biosynthesis via choline pathway (amine and polyamine biosynthesis) in Burkholderia pseudomallei (strain 1106a).
